Drug group: Polypeptide antibiotic
KEGG drug group DG01579

Class:
* Antibacterial

Members:
* Colistin
* D07746  Colistin (INN)
* D02049  Colistimethate sodium (USP); Colistin sodium methanesulfonate (JP18)  <JP/US>
* D02138  Colistin sulfate (JP18/USP)
* Polymyxin B
* D08401  Polymyxin B (INN)
* D01066  Polymyxin B sulfate (USP/INN); Polymixin B sulfate (JP18)  <JP/US>
* Bacitracin
* D00128  Bacitracin (JP18/USP/INN)  <US>
* D03047  Bacitracin methylenedisalicylate (USP)
* D03048  Bacitracin zinc (USP)
* D02927  Amphomycin (USAN)
* D09788  Enramycin hydrochloride (JAN)
* D10380  Surotomycin (USAN/INN)
